One subsystem of OptFlux repository model iCyj826, a genome-scale metabolic model of an organism that the file does not name: 2 reactions and 1 gene.
The model file names no subsystems; reactions are grouped by the subsystem or pathway that their identifiers have in BiGG, VMH, KEGG or MetaCyc, so a group may be only a fragment of its pathway.

- NADP + 2-Dehydro-D-gluconate <=> H+ + NADPH + 2,5-diketo-D-gluconate in the cytosol. 2-dehydro-D-gluconate:NADP+ 2-oxidoreductase (EC 1.1.1.274), encoded by Cyan7822_1434.
- NADP + L-Sorbosonate <=> H+ + NADPH + 2,5-diketo-D-gluconate in the cytosol. 2-dehydro-L-idonate:NADP+ 5-oxidoreductase (EC 1.1.1.274), encoded by Cyan7822_1434.

Subsystem: ketogluconate metabolism